One subsystem of iSB619, a genome-scale metabolic model of Staphylococcus aureus subsp. aureus N315: 9 reactions and 9 genes.

1. Acetolactate synthase, EC 2.2.1.6
   H+ + 2 Pyruvate => (S)-2-Acetolactate + CO2  (cytosol)
   Genes: SA_RS10680 and (SA_RS10675 or SA_RS11560)

2. Ketol-acid reductoisomerase (2,3-dihydroxy-3-methylbutanoate), EC 1.1.1.86, 1.1.1.383
   (S)-2-Acetolactate + H+ + NADPH => (R)-2,3-Dihydroxy-3-methylbutanoate + NADP+  (cytosol)
   Genes: SA_RS10685

3. Hydroxymethylglutaryl CoA synthase, EC 2.3.3.10
   Acetoacetyl-CoA + Acetyl-CoA + H2O => CoA + H+ + Hydroxymethylglutaryl CoA  (cytosol)
   Genes: SA_RS13375

4. 3-isopropylmalate dehydrogenase, EC 1.1.1.85
   3-Carboxy-2-hydroxy-4-methylpentanoate + NAD+ => 3-Carboxy-4-methyl-2-oxopentanoate + H+ + NADH  (cytosol)
   Genes: SA_RS10695

5. 2-Oxo-4-methyl-3-carboxypentanoate decarboxylation, EC 1.1.1.85
   3-Carboxy-4-methyl-2-oxopentanoate + H+ => 4-Methyl-2-oxopentanoate + CO2  (cytosol)
   Genes: SA_RS10695

6. 3-isopropylmalate dehydratase, EC 4.2.1.33
   3-Carboxy-2-hydroxy-4-methylpentanoate <=> 2-Isopropylmaleate + H2O  (cytosol)
   Genes: leuD [SA_RS10705] and SA_RS10700

7. 2-isopropylmalate hydratase, EC 4.2.1.33
   2-Isopropylmaleate + H2O <=> 3-Carboxy-3-hydroxy-4-methylpentanoate  (cytosol)
   Genes: leuD [SA_RS10705] and SA_RS10700

8. Ketol-acid reductoisomerase (2-Acetolactate), EC 1.1.1.86
   (S)-2-Aceto-2-hydroxybutanoate + H+ + NADPH => (R)-2,3-Dihydroxy-3-methylpentanoate + NADP+  (cytosol)
   Genes: SA_RS10685

9. Dihydroxy-acid dehydratase (2,3-dihydroxy-3-methylpentanoate), EC 4.2.1.9
   (R)-2,3-Dihydroxy-3-methylpentanoate => (S)-3-Methyl-2-oxopentanoate + H2O  (cytosol)
   Genes: SA_RS10670

Genes: SA_RS10680, SA_RS10675, SA_RS11560, SA_RS10670, SA_RS13375, SA_RS10695, leuD, SA_RS10700, SA_RS10685

Subsystem: Valine, Leucine, and Isoleucine Metabolism